Increase, Transforming growth factor-beta signaling leads to Epithelial Mesenchymal Transition
Key event relationship 1723, AOP-Wiki
Upstream event: Increase, Transforming growth factor-beta signaling
Downstream event: Epithelial Mesenchymal Transition

Part of:
- Activation of Transient Receptor Potential A1 (TRPA1) Leading to Pulmonary Fibrosis (AOP 655)